phosphatidylglycerol biosynthesis I

Organism: Arabidopsis thaliana
Source: AraCyc PMN 17

Identifier: PWY4FS-7
Pathway class: Phosphatidylglycerol Biosynthesis
Part of: superpathway of phospholipid biosynthesis II (plants)
Sub-pathways: CDP-diacylglycerol biosynthesis II

Steps:
[CDP-diacylglycerol biosynthesis II]
1. glycerone phosphate + NAD(P)H + H+ => sn-glycerol 3-phosphate + NAD(P)+ (EC 1.1.1.94; GLYC3PDEHYDROGBIOSYN-RXN)
   enzyme: glycerol-3-phosphate dehydrogenase (NAD(P)+), encoded by GPDHp (AT5G40610); located in chloroplast. Note: GPDHp is one of the plastidic glycerol-3-phosphate dehydrogenases found in Arabidopsis thaliana. Its enzyme activity was confirmed through complementation of the gpsA mutant from E.coli and from in vitro enzymatic analyses. The N-terminal 55 amino acids of this protein were sufficient to direct a GFP fusion protein to the chloroplasts in mesophyll protoplasts.
2. an acyl-[acyl-carrier protein] + sn-glycerol 3-phosphate => a 1-acyl-sn-glycerol 3-phosphate + a soluble [acyl-carrier protein] (EC 2.3.1.15; RXN-10462)
   no enzyme is linked to this step in the database
3. a 1-acyl-sn-glycerol 3-phosphate + an acyl-[acyl-carrier protein] => a 1,2-diacyl-sn-glycerol 3-phosphate + a soluble [acyl-carrier protein] (EC 2.3.1.51; 1-ACYLGLYCEROL-3-P-ACYLTRANSFER-RXN)
   enzyme: lysophosphatidate acyltransferase, encoded by ATS2 (AT4G30580)
4. CTP + a 1,2-diacyl-sn-glycerol 3-phosphate + H+ => a CDP-diacylglycerol + pyrophosphate (EC 2.7.7.41; CDPDIGLYSYN-RXN)
   enzyme: NAD(P)H-quinone oxidoreductase subunit 5, chloroplastic, encoded by ATCG01010
   enzyme: phosphatidate cytidylyltransferase, encoded by AT3G47630, CDS2 (AT4G22340), CDS3 (AT4G26770)
   enzyme: phosphatidate cytidylyltransferase, encoded by CDS4 (AT2G45150), CDS5 (AT3G60620); located in plastid membrane, plastid
   enzyme: CDP-diacylglycerol synthase, encoded by CDS1 (AT1G62430); evidence: PMID 9085581. Note: A cDNA was cloned for the Arabidopsis CDP-diacylglycerol synthase (CDS). The CDS protein sequence does not contain any organelle targeting signal. The enzyme activity encoded by this clone was demonstrated by herterologous expression in E. coli. No further enzyme property information is available.
5. a CDP-diacylglycerol + sn-glycerol 3-phosphate => CMP + 1-(3-sn-phosphatidyl)-sn-glycerol 3-phosphate + H+ (EC 2.7.8.5; PHOSPHAGLYPSYN-RXN)
   enzyme: phosphatidylglycerolphosphate synthase, encoded by pgps2 (AT3G55030); activated by Triton X-100; inhibited by Ca2+; evidence: PMID 12609031, 11741606. Note: In plant cells, phosphatidylglycerolphosphate synthase (PGPS) is located in mitochondria, plastids, and ER. Two PGPS have been characterized from Arabidopsis, PGPS1 and PGPS2. PGPS1 is dual-targeted to mitochondria and plastids[PMID 12609031], whereas PGPS2 is mainly found in the microsome fraction. Nonetheless, the two isozymes have similar properties. Both have a pH optimum of 8.5, a requirement for divalent cation, and very similar Kms for substrates in the micromolar range. Triton X-100 stimulates enzyme activity for both isozymes. The two isozymes are more active with CDP-dipalmitoylglycerol than with CDP-dioleoylglycerol.
6. 1-(3-sn-phosphatidyl)-sn-glycerol 3-phosphate + H2O => an L-1-phosphatidyl-sn-glycerol + phosphate (EC 3.1.3.27; PGPPHOSPHA-RXN)
   enzyme: phosphatidylglycerophosphatase, encoded by AT3G58830, AT5G56610, AT2G35680

Genes (15): GPDHp, ATS2, ndhF, AT3G47630, CDS4, CDS5, CDS1, CDS2, AT4G26770, PGPS2, AT3G58830, AT5G56610, AT2G35680, ATS1, PGP1
